Organism: Methanospirillum hungatei JF-1 (strain ATCC 27890 / DSM 864 / NBRC 100397 / JF-1)

Member: Diphthine synthase, gene dphB (Mhun_0788), UniProt Q2FQ45, EC 2.1.1.98
  2-[(3S)-amino-3-carboxypropyl]-L-histidyl-[translation elongation factor 2] + 3 S-adenosyl-L-methionine = diphthine-[translation elongation factor 2] + 3 S-adenosyl-L-homocysteine + 3 H(+) [RHEA:36415]
  Evidence for the pathway: by sequence model

Pathway: peptidyl-diphthamide biosynthesis (protein modification) in Methanospirillum hungatei JF-1 (strain ATCC 27890 / DSM 864 / NBRC 100397 / JF-1).
